methoxylated aromatic compound--corrinoid protein Co-methyltransferase
Rhea reaction RHEA:72331

Enzyme classification: EC 2.1.1.382, methoxylated aromatic compound--corrinoid protein Co-methyltransferase
Equation: 3-hydroxy-4-methoxybenzoate + Co(I)-[methoxylated-aromatic-compound-specific corrinoid protein] + H(+) = methyl-Co(III)-[methoxylated-aromatic-compound-specific corrinoid protein] + 3,4-dihydroxybenzoate
Left side:
- 3-hydroxy-4-methoxybenzoate: CHEBI:63797; formula C8H7O4, charge -1; SMILES COc1ccc(C(=O)[O-])cc1O
- Co(I)-[methoxylated-aromatic-compound-specific corrinoid protein]: GENERIC:18101; reactive part Co(+) (CHEBI:85033)
- H(+) [hydron]: CHEBI:15378; formula H, charge 1; SMILES [H+]
Right side:
- methyl-Co(III)-[methoxylated-aromatic-compound-specific corrinoid protein]: GENERIC:18102; reactive part methyl-Co(III) (CHEBI:85035)
- 3,4-dihydroxybenzoate: CHEBI:36241; formula C7H5O4, charge -1; SMILES O=C([O-])c1ccc(O)c(O)c1
Reaction SMILES (left to right): COC1=C(O)C=C(C(=O)[O-])C=C1.[Co+].[H+]>>C[Co+2].O=C([O-])C1=CC(O)=C(O)C=C1
Status: approved, chemically balanced.
Specific form of: a methoxylated aromatic compound + Co(I)-[methoxylated-aromatic-compound-specific corrinoid protein] + H(+) = a phenol + methyl-Co(III)-[methoxylated-aromatic-compound-specific corrinoid protein] (RHEA:72283)

Literature: PMID:9654069
